Mechanisms of androgen neurotoxicity and neuroprotection
Androgens and Stroke: Good, bad or indifferent?. Nidia Quillinan, et al. Exp Neurol. ;0:10-15. PMC4126894, F1

Model of mechanisms of androgen neurotoxicity and neuroprotection. ADPr, adenine dinucleotide ribose; AR, androgen receptor; GABAA receptor; DHT, 5α-dihydrotestosterone; MAPK/ERK, mitogen activated protein kinases; NAD+, nicotine adenine dinucleotide; NMDA receptor; PARP, poly(ADP ribose) polymerase; PKB/AKT, protein kinase B; ROS, reactive oxygen species; T, testosterone. Numbers in parentheses indicate source reference for each signaling pathway, (1) (2) (3) (4) (5) (6) (7) (8) (9) (10) (11)

Automatic matches of the figure's words to Homo sapiens gene names (unchecked): TNKS, MAPK1, PARP2, MAPK3, PARP1, PARP10, TRPM2, MAPK8, MAPK13, MAPK12, PARP3, PARP8, TNKS2, PARP11, PARP4, AKT3, AKT1, AKT2, MAPK14, PARP12, PARP14, MAPK9, MAPK10, PARP9, MAPK11, PARP16, PARP6, TIPARP, AR, PARP15
